L-tryptophan degradation I (via anthranilate)

Source: MetaCyc pathway diagram

Identifier: TRPCAT-PWY

Processes:
1. O2 + trp => N-formylkynurenine
   catalysed by: tryptophan dioxygenase (needs or is activated by α-methyltryptophan, heme b) (inhibited by azide, hydrogen cyanide, hydroxylamine, indole-3-propanoate, 5-hydroxy-L-tryptophan, CO, tryptamine, indole); tryptophan 2,3-dioxygenase; IDO; AcmG; tryptophan dioxygenase (needs or is activated by Cu2+, heme b) (inhibited by CO, hydrogen cyanide); KynA; tryptophan dioxygenase (needs or is activated by heme b, L-ascorbate) (inhibited by 3-hydroxy-L-kynurenine, 3-hydroxyanthranilate, hydrogen cyanide, actinomycin D)
2. H2O + N-formylkynurenine => formate + H+ + L-kynurenine
   catalysed by: AcmF; arylformamidase; kynurenine formamidase II (inhibited by Hg2+, dithionite, arsenate, Cu2+, sulfite, Ag+, Zn2+, fluoride); kynurenine formamidase I (inhibited by Hg2+, dithionite, arsenate, sulfite, Ag+, Cu2+, Zn2+, fluoride); KynB (inhibited by EDTA)
3. H2O + L-kynurenine => anthranilate + H+ + ala
   catalysed by: kynureninase; Kyn
